# MalR1 regulon

Organism: Clostridium perfringens ATCC 13124
Source: RegPrecise 3
Regulator type: Transcription factor
Regulation mode: repressor
Size: 4 genes in 1 operons
Method: comparative genomics reconstruction; positions are relative to the first gene's start codon

Regulated operons:
- malR1-malZ-malQ-glgP. Site: AACTGGTATCGTTACCGAAA at -67 (score 6.3). Genes: malR1 (CPF_2649): Maltose/maltodextrin utilization transcriptional regulator MalR1, LacI family; malZ (CPF_2648): Alpha-glucosidase (EC 3.2.1.20); malQ (CPF_2647): 4-alpha-glucanotransferase (amylomaltase) (EC 2.4.1.25); glgP (CPF_2646): Maltodextrin phosphorylase (EC 2.4.1.1).

Biological process: Maltose utilization; Maltodextrin utilization
Effector: Maltose
Regulator family: LacI
Regulator locus tag: CPF_2649
Regulog: MalR1 - Clostridia-1
